1,4-dihydroxy-2-naphthoate biosynthesis in Prochlorococcus marinus (strain NATL2A)

Class: Quinol/quinone metabolism

Sub-pathway: 1,4-dihydroxy-2-naphthoate from chorismate
Step 2 of 7: 2-succinyl-5-enolpyruvyl-6-hydroxy-3-cyclohexene-1-carboxylate synthase, gene menD (PMN2A_0043), UniProt Q46LU3, EC 2.2.1.9
  isochorismate + 2-oxoglutarate + H(+) = 5-enolpyruvoyl-6-hydroxy-2-succinyl-cyclohex-3-ene-1-carboxylate + CO2 [RHEA:25593]
  Cofactors: Mg(2+), Mn(2+), thiamine diphosphate
  Function: Catalyzes the thiamine diphosphate-dependent decarboxylation of 2-oxoglutarate and the subsequent addition of the resulting succinic semialdehyde-thiamine pyrophosphate anion to isochorismate to yield 2-succinyl-5-enolpyruvyl-6-hydroxy-3-cyclohexene-1-carboxylate (SEPHCHC).
  Evidence for the pathway: by sequence model
Step 7 of 7: 1,4-dihydroxy-2-naphthoyl-CoA hydrolase, gene PMN2A_1541, UniProt Q46HJ9, EC 3.1.2.28
  1,4-dihydroxy-2-naphthoyl-CoA + H2O = 1,4-dihydroxy-2-naphthoate + CoA + H(+) [RHEA:26309]
  Evidence for the pathway: by sequence model
